Reaction: 3 H(+) + 2,4-dinitrotoluene + 3 NADPH = 3 NADP(+) + 4-Amino-2-nitrotoluene + 2 H2O
Mass and charge balanced.
Compounds:
- H(+) (MNXM1; mnx:PROTON), H, charge 1, SMILES [H+]
- 2,4-dinitrotoluene (MNXM5441; chebi:920), C7H6N2O4, charge 0, SMILES CC1=CC=C([N+](=O)[O-])C=C1[N+](=O)[O-]
- NADPH (MNXM738702; chebi:57783), C21H26N7O17P3, charge -4, SMILES NC(=O)C1=CN([C@@H]2O[C@H](COP(=O)([O-])OP(=O)([O-])OC[C@H]3O[C@@H](N4C=NC5=C4N=CN=C5N)[C@H](OP(=O)([O-])[O-])[C@@H]3O)[C@@H](O)[C@H]2O)C=CC1
- NADP(+) (MNXM5; chebi:58349), C21H25N7O17P3, charge -3, SMILES NC(=O)C1=CC=C[N+]([C@@H]2O[C@H](COP(=O)([O-])OP(=O)([O-])OC[C@H]3O[C@@H](N4C=NC5=C4N=CN=C5N)[C@H](OP(=O)([O-])[O-])[C@@H]3O)[C@@H](O)[C@H]2O)=C1
- 4-Amino-2-nitrotoluene (MNXM6866; chebi:81670), C7H8N2O2, charge 0, SMILES CC1=CC=C(N)C=C1[N+](=O)[O-]
- H2O (WATER; mnx:WATER), H2O, charge 0, SMILES [H]O[H]

The same reaction in each source database:
- KEGG: 2,4-Dinitrotoluene + 3 NADPH + 3 H+ <=> 4-Amino-2-nitrotoluene + 3 NADP+ + 2 H2O
- ModelSEED: 3 NADPH + 3 H+ + 2,4-DNT = 2 H2O + 3 NADP + 4-Amino-2-nitrotoluene

Names: R09242
EC numbers: 1.7.1.-
Source identifiers: KEGG R09242, ModelSEED rxn16104
MetaNetX MNXR112679
